MNXR101456: Mehler reaction

Reaction: 2 H(+) + O2 + 2 NADPH = 2 NADP(+) + 2 H2O
Mass and charge balanced.
EC numbers: 1.6.3.2 (NAD(P)H oxidase (H2O-forming))

The same reaction in each source database:
- BiGG MEHLER (Mehler reaction): H2O H2O + Nicotinamide adenine dinucleotide phosphate = H+ + Nicotinamide adenine dinucleotide phosphate - reduced + 0.5 O2 O2
- BiGG MEHLER_1 (Mehler reaction): 2 H2O H2O + 2 Nicotinamide adenine dinucleotide phosphate = 2 H+ + 2 Nicotinamide adenine dinucleotide phosphate - reduced + O2 O2
- KEGG R10518 (NADPH:oxygen oxidoreductase (H2O-forming)): 2 NADPH + 2 H+ + Oxygen <=> 2 NADP+ + 2 H2O
- Rhea 37795: 2 NADPH + O2 + 2 H(+) = 2 NADP(+) + 2 H2O
- ModelSEED rxn40296 (NADPH:oxygen oxidoreductase (H2O-forming)): 2 NADPH + O2 + 2 H+ = 2 H2O + 2 NADP
